# trans-3-chloro-2-propene-1-ol:NAD+ oxidoreductase
KEGG reaction R05233

Equation
trans-3-Chloro-2-propene-1-ol + NAD+ <=> trans-3-Chloroallyl aldehyde + NADH + H+

Compounds
NAD+ (C00003, C21H28N7O14P2)
NADH (C00004, C21H29N7O14P2)
H+ (C00080, H)
trans-3-Chloro-2-propene-1-ol (C06611, C3H5ClO)
trans-3-Chloroallyl aldehyde (C06613, C3H3ClO)

Substrate-product pairs
NAD+ / NADH (RC00001)
trans-3-Chloro-2-propene-1-ol / trans-3-Chloroallyl aldehyde (RC00649)

Pathways
Chloroalkane and chloroalkene degradation (map00625)
Metabolic pathways (map01100)
Microbial metabolism in diverse environments (map01120)

Enzymes
alcohol dehydrogenase (EC 1.1.1.1)

Orthologs
alcohol dehydrogenase (ADH, K00001): Arabidopsis AT1G32780, AT1G64710, AT5G24760
S-(hydroxymethyl)glutathione dehydrogenase / alcohol dehydrogenase (frmA, ADH5, K00121): human ADH5; budding yeast SFA1; Arabidopsis AT1G22430, AT1G22440, AT4G22110, AT5G42250, HOT5; E. coli frmA
acetaldehyde dehydrogenase / alcohol dehydrogenase (adhE, K04072): E. coli adhE
alcohol dehydrogenase, propanol-preferring (adhP, K13953): budding yeast ADH5, ADH3, ADH2, ADH1; E. coli adhP
alcohol dehydrogenase (yiaY, K13954): budding yeast ADH4; E. coli yiaY
